Pathway figure: Molecular pathways regulated by C/EBPB during E-induced proliferation of uterine epithelial cells
Paper: Lack of CCAAT Enhancer Binding Protein Beta (C/EBPβ) in Uterine Epithelial Cells Impairs Estrogen-Induced DNA Replication, Induces DNA Damage Response Pathways, and Promotes Apoptosis . Cyril Ramathal, et al. Mol Cell Biol. 2010 Apr;30(7):1607-1619. PMC2838081, F10
Automatic matches of the figure's words to Mus musculus gene names (unchecked): Rad18, Atr, Atm, E2f3, Cdk2

Caption: Molecular pathways regulated by C/EBPβ during E-induced proliferation of uterine epithelial cells. In mouse uterine epithelial cells, the expression of C/EBPβ is stimulated by E and opposed by simultaneous treatment with P. C/EBPβ controls the entry of E-stimulated epithelial cells into the S phase of the cell cycle by upregulating the expression of E2F3 and cyclin E. It also promotes the nuclear localization of cyclin E, which enables the formation of an active cyclin E-cdk2 complex critical for DNA replication. The lack of C/EBPβ allows the nuclear accumulation of p27, which contributes to the cell cycle arrest. In E-stimulated C/EBPβ-null uterine epithelial cells, stalled DNA replication activates a DNA damage response pathway involving ATM/ATR, Chk1/Chk2, Rad18, and p53. Activated p53 maintains the block in DNA replication by enhancing the synthesis of the cell cycle inhibitor p21 and also promotes the removal of damaged cells via caspase-dependent apoptosis.
